Reaction: ATP + Triphosphate <-> Diphosphate + Adenosine 5'-tetraphosphate (SABIO-RK)
MetaNetX Reaction: MNXR132129

Arabidopsis thaliana: 4-coumarate---CoA ligase (EC 6.2.1.12), 4CL2 (Q9S725). Source: 4-Coumarate:coenzyme A ligase has the catalytic capacity to synthesize and reuse various (di)adenosine polyphosphates (PMID 12644689).
  ATP + Triphosphate => Adenosine 5'-tetraphosphate + Diphosphate; cofactor Mg2+, 4-Coumarate; rate law Michaelis-Menten; recombinant; pH 7, 30 °C; Vmax 6.3e-06 ± 1e-06 katal g^-1, concentration(unknown compound) 0.25 mg/ml, concentration(Triphosphate) 0.01 M, concentration(ATP) 0.005 M, concentration(4-Coumarate) 0 to 0.00025 M, Km(4-Coumarate) 2.2e-05 ± 3.5e-06 M
  Triphosphate + ATP => Adenosine 5'-tetraphosphate + Diphosphate; cofactor Caffeate, Mg2+; rate law Michaelis-Menten; recombinant; pH 7, 30 °C; Vmax 8e-07 ± 2e-07 katal g^-1, concentration(Triphosphate) 0.01 M, concentration(Caffeate) 0 to 0.00025 M, Km(Caffeate) 1.4e-06 ± 3e-07 M, concentration(unknown compound) 0.25 mg/ml, concentration(ATP) 0.005 M
  ATP + Triphosphate => Adenosine 5'-tetraphosphate + Diphosphate; cofactor Mg2+, Ferulate
  Triphosphate + ATP => Adenosine 5'-tetraphosphate + Diphosphate; cofactor trans-Cinnamate, Mg2+
  Triphosphate + ATP => Adenosine 5'-tetraphosphate + Diphosphate; cofactor Mg2+, 4-Coumarate
  Triphosphate + ATP => Diphosphate + Adenosine 5'-tetraphosphate; cofactor Caffeate, Mg2+
  Triphosphate + ATP => Adenosine 5'-tetraphosphate + Diphosphate; cofactor Ferulate, Mg2+